MNXR101286: reaction in the MetaNetX namespace

Reaction: UDP (MNXM1102128) + Nbl4n4m2masn (MNXM164999) = UDP-N-acetyl-alpha-D-glucosamine (MNXM1104529) + L4n4m2masn (MNXM162680)
Not balanced or not checked.
Compounds:
- UDP (MNXM1102128; chebi:58223), C9H11N2O12P2, charge -3, SMILES O=C1C=CN([C@@H]2O[C@H](COP(=O)([O-])OP(=O)([O-])[O-])[C@@H](O)[C@H]2O)C(=O)N1
- Nbl4n4m2masn (MNXM164999; biggM:nbl4n4m2masn)
- UDP-N-acetyl-alpha-D-glucosamine (MNXM1104529; chebi:57705), C17H25N3O17P2, charge -2, SMILES CC(=O)N[C@H]1[C@@H](OP(=O)([O-])OP(=O)([O-])OC[C@H]2O[C@@H](N3C=CC(=O)NC3=O)[C@H](O)[C@@H]2O)O[C@H](CO)[C@@H](O)[C@@H]1O
- L4n4m2masn (MNXM162680; biggM:l4n4m2masn)

The same reaction in each source database:
- BiGG M13N14N3T3g: H+ + UDP C9H11N2O12P2 + Nbl4n4m2masn[g] = UDP-N-acetyl-D-glucosamine + L4n4m2masn[g]
